One subsystem of Sco-GEM, a genome-scale metabolic model of Streptomyces coelicolor A3(2): 1 reaction and 1 gene.
The model file names no subsystems; reactions are grouped by the subsystem or pathway that their identifiers have in BiGG, VMH, KEGG or MetaCyc, so a group may be only a fragment of its pathway.

1. gallate:oxygen 3,4-oxidoreductase
   gallate + O2 -> 2-pyrone-4,6-dicarboxylate + H2O + H+  (cytoplasm)
   Genes: SCO6700

Subsystem: gallate degradation II